# References for The Integral Membrane CAAX Protease-2 (CAAX Protease2) Family (TC 9.B.2)

Biswas, S. and I. Biswas. (2014). A conserved streptococcal membrane protein, LsrS, exhibits a receptor-like function for lantibiotics. J. Bacteriol. 196: 1578-1587.
Grell, T.A.J., W.M. Kincannon, N.A. Bruender, E.J. Blaesi, C. Krebs, V. Bandarian, and C.L. Drennan. (2018). Structural and spectroscopic analyses of the sporulation killing factor biosynthetic enzyme SkfB, a bacterial AdoMet radical sactisynthase. J. Biol. Chem. 293: 17349-17361.
Guo, T., D.H. Haft, and D. Wall. (2025). Myxosortase: an intramembrane protease that sorts MYXO-CTERM proteins to the cell surface. mBio 16: e0406724.
Haft, D.H. (2024). discovery of the myxosortases that process MYXO-CTERM and three novel prokaryotic C-terminal protein-sorting signals that share invariant Cys residues. J. Bacteriol. 206: e0017323.
Pei, J. and N.V. Grishin. (2001). Type II CAAX prenyl endopeptidases belong to a novel superfamily of putative membrane-bound metalloproteases. Trends. Biochem. Sci. 26: 275-277.